MNXR156753: Ferrypyoverdine exchange

Reaction: Ferrypyoverdine (MNXM1092972) [side 1] = Ferrypyoverdine (MNXM1092972) [side 2]
Mass and charge balanced. Transport between compartments.
Compounds:
- Ferrypyoverdine (MNXM1092972; biggM:fe3pyovd)

The same reaction in each source database:
- BiGG EX_fe3pyovd_e (Ferrypyoverdine exchange): Ferrypyoverdine [model boundary] = Ferrypyoverdine [extracellular]
